Organism: Bacillus subtilis 168
Source: SubtiWiki

Genes in order:
1. ppsA (BSU_18340): plipastatin synthetase
2. ppsB (BSU_18330): plipastatin synthetase
3. ppsC (BSU_18320): plipastatin synthetase
4. ppsD (BSU_18310): plipastatin synthetase
5. ppsE (BSU_18300): plipastatin synthetase

Repressed by: abrB

Operon: ppsA to ppsE operon
